# PAR6-CDC42 complex

Organism: Homo sapiens

## Subunits
Cell division control protein 42 homolog (CDC42, UniProt P60953). Plasma membrane-associated small GTPase which cycles between an active GTP-bound and an inactive GDP-bound state. In active state binds to a variety of effector proteins to regulate cellular responses. Involved in epithelial cell polarization processes. Causes the formation of thin, actin-rich surface projections called filopodia
Partitioning defective 6 homolog beta (PARD6B, UniProt Q9BYG5). Adapter protein involved in asymmetrical cell division and cell polarization processes. Probably involved in formation of epithelial tight junctions. Association with PARD3 may prevent the interaction of PARD3 with F11R/JAM1, thereby preventing tight junction assembly. The PARD6-PARD3 complex links GTP-bound Rho small GTPases to atypical protein kinase C proteins